# nr5a2, nuclear receptor subfamily 5, group A, member 2 (Danio rerio)

Lipid-related gene in the LIPID MAPS Proteome Database (LMP011491). Gene ID 30749. UniProt O42186.

Synonyms: ftz; sf1; ff1a; zFF1; ftzf1; zFF1A; zFF1B
Similarity: Belongs to the nuclear hormone receptor family.
Similarity: Contains nuclear receptor DNA-binding domain.
GO function: sequence-specific DNA binding (IEA); sequence-specific DNA binding transcription factor activity (IEA); steroid hormone receptor activity (IEA); zinc ion binding (IEA)
GO process: transcription, DNA-templated (IEA)
GO component: nucleus (IEA)
Domains: Nuclear hormone receptor, ligand-binding; Nuclear hormone receptor, ligand-binding, core; Steroid hormone receptor; Steroidogenic_factor_1; Zinc finger, NHR/GATA-type; Zinc finger, nuclear hormone receptor-type